Caption: The schematic figure showing some of the microenvironmental conditions in the inflamed posterior eye in EAU with infiltrating immune cells and structural damage along with relevant inflammatory pathways. (a) A summary of biosynthesis of leukotriene B4 (LTB4) and cysLTs (LTC4, LTD4 and LTE4) from AA from potential immune cells in inflamed posterior chamber. (b) LTB4 interacts with LTB4 receptor (BLT1), a G Protein Coupled Receptor, on the infiltrating macrophages and also T cells and activates signalling pathways. Th17 cells produce cytokines including interleukin (IL)-17 and VEGF. Producing IL-6 and tumour necrosis factor-alpha (TNFα) by activated macrophages also enhances VEGF expression. The speculated signalling through LTB4-BLT1 pathway which leads to production of VEGF in Th17 and infiltrating macrophages showed by dotted lines. (c) The Hematoxylin and Eosin section from EAU shows histological changes in the posterior chamber of the eye with infiltrating immune cells in vitreous space and structural damages in retinal layers. (d) Fundoscopy of healthy eye, inflamed eye (EAU) with vascular inflammation and sign of neovascularisation during EAU progression has been shown in this figure. O = optic disk, V = vessel, iO = inflamed optic disk, iV = inflamed vessel, nV = new vessel.
Paper: Immune-Mediated Retinal Vasculitis in Posterior Uveitis and Experimental Models: The Leukotriene (LT)B4-VEGF Axis. Malihe Eskandarpour, et al. Cells. 2021 Feb;10(2):396. PMC7919050, F2
Pathway figure: Schematic figure showing some of the microenvironmental conditions in the inflamed posterior eye in EAU with infiltrating immune cells and structural damage along with relevant inflammatory pathways
